phosphomannomutase/ phosphoglucomutase (EC 5.4.2.8): catalytic mechanism

Phosphomannomutase or phosphoglucomutase (PMM/PGM) from Pseudomonas aeruginosa can catalyse the same reaction in two different substrates. It catalyses the transfer of a phosphoryl group from the 6 position to the 1 position in either mannose 6-P or glucose 6-P. PMM/PGM activity is required for the biosynthesis of lipopolysaccharides in Pseudomonas aeruginosa.
Reference protein: Phosphomannomutase/phosphoglucomutase, algC (P26276) of Pseudomonas aeruginosa (strain ATCC 15692 / DSM 22644 / CIP 104116 / JCM 14847 / LMG 12228 / 1C / PRS 101 / PAO1)
Reaction: alpha-D-mannose 1-phosphate(2-) (CHEBI:58409) => D-mannopyranose 6-phosphate(2-) (CHEBI:58735)

Catalytic residues:
- Arg20 (Arg20 in PDB 1p5d chain X, CATH 3.40.120.10): electrostatic stabiliser, hydrogen bond donor
- His109 (His109 in PDB 1p5d chain X, CATH 3.40.120.10): electrostatic stabiliser, hydrogen bond donor
- Lys118 (Lys118 in PDB 1p5d chain X, CATH 3.40.120.10): electrostatic stabiliser, hydrogen bond donor
- Ser108 (Ser108 in PDB 1p5d chain X, CATH 3.40.120.10), Sep: metal ligand, nucleofuge, nucleophile
- Asp244 (Asp244 in PDB 1p5d chain X, CATH 3.40.120.10): metal ligand
- His329 (His329 in PDB 1p5d chain X, CATH 3.40.120.10): electrostatic stabiliser, polar interaction
- Arg247 (Arg247 in PDB 1p5d chain X, CATH 3.40.120.10): electrostatic stabiliser, hydrogen bond donor
- Asp242 (Asp242 in PDB 1p5d chain X, CATH 3.40.120.10): metal ligand
- Asp246 (Asp246 in PDB 1p5d chain X, CATH 3.40.120.10): metal ligand

Mechanism proposal 1 (rating 3 of 3): Residues Arg 20, His 109, Lys 118, Arg247 and His 329 along with cofactor Mg(II) form a positive electrostatic field. This decreases the pKa of the proton on the hydroxyl of C1 to such an extent as to cause spontaneous ionization. The substrate O atom then nucleophilically attacks the phosphorus of Sep 108, which acts as an electrophile, and the Serine O-P bond is broken. The above residues (and co-factor) then act to stabilise the Ser 108 alkoxide. Rotation of the substrate occurs, arranging the C6 phospho group toward Ser 108. Ser 108 then nucleophilically attacks the C6 phosphorus atom, breaking the P-O bond of the substrate. The substrate is then re-protonated to form the 1-P product.
Step 1. D-mannose 6-phosphate attacks the phosphorylated Ser108 in a nucleophilic substitution, resulting in phosphorylation of the 1 position.
Step 2. The 1,6-biphosphate rotates in the active site before Ser108 attacks the 6 phosphate in a nucleophilic substitution reaction, resulting in regeneration of the phosphorylated serine and the D-mannose 1-phosphate product.
Chemical components: enzyme-substrate complex formation, intermediate terminated, overall product formed, bimolecular nucleophilic substitution, enzyme-substrate complex cleavage, overall reactant used, intermediate formation, native state of enzyme regenerated
References: Kinetic Mechanism and pH Dependence of the Kinetic Parameters of Pseudomonas aeruginosa Phosphomannomutase/Phosphoglucomutase (PMID:11716469); Roles of Active Site Residues inPseudomonas aeruginosaPhosphomannomutase/Phosphoglucomutase† (PMID:12924943); Structural Basis of Diverse Substrate Recognition by the Enzyme PMM/PGM from P. aeruginosa (PMID:14725765); Identification of an essential active-site residue in the α-D-phosphohexomutase enzyme superfamily. (PMID:23517223); Promotion of enzyme flexibility by dephosphorylation and coupling to the catalytic mechanism of a phosphohexomutase. (PMID:24403075)
